Ortholog: F-box and leucine-rich repeat protein 7
KEGG ortholog K10273
Symbol: FBXL7

[Genes in model organisms]
  Homo sapiens (human): FBXL7
  Mus musculus (house mouse): Fbxl7
  Drosophila melanogaster (fruit fly): Fbxl7
  Rattus norvegicus (rat): Fbxl7
